SBML model, repository marinaEM/Hipathia_IFN1_Renin-Angiotensin_analysis: 953 (part 1 of 2)

Organism: Homo sapiens


Species
- PTCS2:celecoxib_complex: symbol csa34; levels 0-1; fixed; UniProt P35354 PTGS2; CHEBI:41423; Ensembl ENSG00000073756; hgnc 9605; hgnc PTGS2; refseq NM_000963; GeneID 5743; EC 1.14.99.1
- NADK:Zn2+space_tetramer_complex: symbol csa17; levels 0-1; fixed; CHEBI:29105; UniProt O95544 NADK; hgnc 29831; GeneID 65220; refseq NM_023018; EC 2.7.1.23; hgnc NADK; Ensembl ENSG00000008130
- RNLS:FAD_complex: symbol csa20; levels 0-1; fixed; UniProt Q5VYX0 RNLS; CHEBI:16238; GeneID 55328; hgnc RNLS; EC 1.6.3.5; hgnc 25641; refseq NM_018363; Ensembl ENSG00000184719
- NT5E:Zn2+_complex: symbol csa35; levels 0-1; fixed; CHEBI:29105; UniProt P21589 NT5E; EC 3.1.3.5; hgnc 8021; hgnc NT5E; GeneID 4907; Ensembl ENSG00000135318; refseq NM_001204813
- Nf-KB_space_Complex_complex: symbol csa36; levels 0-1; UniProt Q00653 NFKB2; UniProt P19838 NFKB1; UniProt Q04206 RELA; hgnc 9955; Ensembl ENSG00000173039; GeneID 5970; refseq NM_021975; hgnc RELA
- NMNAT1:Zn2+_complex: symbol csa26; levels 0-1; fixed; CHEBI:29105; UniProt Q9HAN9 NMNAT1; EC 2.7.7.18; Ensembl ENSG00000163864; UniProt Q96T66 NMNAT3; EC 2.7.7.1; hgnc 20989; hgnc NMNAT3
- IDO1_complex: symbol csa39; levels 0-1; UniProt P14902 IDO1; CHEBI:30413; hgnc 6059; hgnc IDO1; Ensembl ENSG00000131203; refseq NM_002164; GeneID 3620; EC 1.13.11.52
- NMNAT2:Mg2+_complex: symbol csa16; levels 0-1; fixed; UniProt Q9BZQ4 NMNAT2; CHEBI:18420; GeneID 23057; refseq NM_015039; EC 2.7.7.18; hgnc 16789; EC 2.7.7.1; hgnc NMNAT2
- AHR/L-KYN_complex: symbol csa2; levels 0-1; CHEBI:16946; hgnc 348; hgnc AHR; Ensembl ENSG00000106546; UniProt P35869 AHR; refseq NM_001621; GeneID 196
- NMNAT3:Mg2+_complex: symbol csa3; levels 0-1; fixed; UniProt Q96T66 NMNAT3; CHEBI:18420; EC 2.7.7.18; Ensembl ENSG00000163864; EC 2.7.7.1; hgnc 20989; hgnc NMNAT3; refseq NM_178177
- PXLP-KYAT1_complex: symbol csa1; levels 0-1; fixed; UniProt Q16773 KYAT1; CHEBI:18405; hgnc 1564; refseq NM_001122671; EC 4.4.1.13; GeneID 883; Ensembl ENSG00000171097; EC 2.6.1.7
- ADP_simple_molecule_cell: symbol sa240; levels 0-1; CHEBI:456216
- O2_ion: symbol sa250; levels 0-1; fixed; CHEBI:15379
- NADK2: symbol sa324; levels 0-1; fixed; GeneID 133686; refseq NM_153013; Ensembl ENSG00000152620; hgnc 26404; hgnc NADK2; EC 2.7.1.23; UniProt Q4G0N4 NADK2
- O2_simple_molecule: symbol sa39; levels 0-1; fixed; CHEBI:15379
- CO2_simple_molecule: symbol sa201; levels 0-1; CHEBI:16526
- PRPP_simple_molecule: symbol sa187; levels 0-1; fixed; CHEBI:17111
- NAMN_simple_molecule_nucleus: symbol sa291; levels 0-1; fixed; CHEBI:15763
- IDO2: symbol sa7; levels 0-1; fixed; hgnc IDO2; Ensembl ENSG00000188676; EC 1.13.11.-; UniProt Q6ZQW0 IDO2; hgnc 27269; GeneID 169355; refseq NM_194294
- Biliverdin_simple_molecule: symbol sa361; levels 0-1; CHEBI:17033
- H2O_simple_molecule_cell: symbol sa353; levels 0-1; CHEBI:15377
- Dendritic_space_cell_space_maturation_phenotype: symbol sa376; levels 0-1; GO:0097029
- Th1_space_cell_space_cytokine_space_production_phenotype: symbol sa374; levels 0-1; GO:0035744
- PPi_space_(3-)_simple_molecule: symbol sa96; levels 0-1; CHEBI:33019
- (ADP-D-ribosyl)(n)-acceptor_simple_molecule: symbol sa233; levels 0-1; fixed; CHEBI:133202
- PPi(3-)_simple_molecule_cell: symbol sa228; levels 0-1; CHEBI:33019
- HCOOH_simple_molecule: symbol sa15; levels 0-1; CHEBI:30751
- H+_ion_cell: symbol sa219; levels 0-1; CHEBI:15378
- dh-beta-NAD_simple_molecule: symbol sa249; levels 0-1; fixed; CHEBI:90174; CHEBI:90171
- NADP+_simple_molecule_cell: symbol sa354; levels 0-1; CHEBI:18009
- CO_simple_molecule: symbol sa362; levels 0-1; CHEBI:17245
- AHR: symbol sa26; levels 0-1; fixed; hgnc 348; hgnc AHR; Ensembl ENSG00000106546; UniProt P35869 AHR; refseq NM_001621; GeneID 196
- ADP_simple_molecule_mitochondrial_space_matrix: symbol sa99; levels 0-1; CHEBI:456216
- ATP_simple_molecule_cell: symbol sa239; levels 0-1; fixed; CHEBI:30616
- NADP+_simple_molecule_mitochondrial_space_matrix: symbol sa104; levels 0-1; CHEBI:18009
- PTGIS: symbol sa339; levels 0-1; fixed; EC 5.3.99.4; EC 4.2.1.152; Ensembl ENSG00000124212; hgnc 9603; GeneID 5740; refseq NM_000961; hgnc PTGIS; UniProt Q16647 PTGIS
- PGG2_simple_molecule: symbol sa321; levels 0-1; fixed; CHEBI:27647
- CA_simple_molecule: symbol sa373; levels 0-1; CHEBI:29108
- L-Tryptophan_simple_molecule_human_space_host: symbol sa2; levels 0-1; fixed; CHEBI:57912
- NADPH_simple_molecule_cell: symbol sa24; levels 0-1; fixed; CHEBI:16474
- AdoMet_simple_molecule: symbol sa232; levels 0-1; fixed; CHEBI:15414
- Effector_space_T-cell_space_apoptosis_phenotype: symbol sa371; levels 0-1; GO:1902483
- Epacadostat_drug: symbol sa3; levels 0-1; fixed
- NAD+_simple_molecule_cell: symbol sa45; levels 0-1; CHEBI:57540
- Pi_simple_molecule: symbol sa105; levels 0-1; CHEBI:18367
- PPi_simple_molecule: symbol sa211; levels 0-1; CHEBI:29888
- IDO1_rna: symbol sa65; levels 0-1; hgnc 6059; hgnc IDO1; UniProt P14902 IDO1; Ensembl ENSG00000131203; refseq NM_002164; GeneID 3620
- (ADP-D-ribosyl)(n+1)-acceptor_simple_molecule: symbol sa234; levels 0-1; CHEBI:133203
- NR_simple_molecule: symbol sa238; levels 0-1; fixed; CHEBI:15927
- CARKD: symbol sa106; levels 0-1; fixed; hgnc NAXD; UniProt Q8IW45 NAXD; EC 4.2.1.93; GeneID 55739
- QUIN_simple_molecule: symbol sa41; levels 0-1; CHEBI:16675
- H+_ion_endoplasmic_space_reticulum: symbol sa319; levels 0-1; fixed; CHEBI:15378
- BST1: symbol sa264; levels 0-1; fixed; refseq NM_004334; Ensembl ENSG00000109743; EC 3.2.2.6; GeneID 683; hgnc 1118; UniProt Q10588 BST1; hgnc BST1
- H2O_simple_molecule_human_space_host: symbol sa257; levels 0-1; fixed; CHEBI:15377
- AP-DOBu_simple_molecule: symbol sa12; levels 0-1; CHEBI:17442
- L-Kynurenine_simple_molecule: symbol sa17; levels 0-1; CHEBI:16946
- CD38: symbol sa265; levels 0-1; fixed; GeneID 952; EC 3.2.2.6; hgnc CD38; Ensembl ENSG00000004468; EC 2.4.99.20; hgnc 1667; refseq NM_001775; UniProt P28907 CD38
- NFK_simple_molecule: symbol sa11; levels 0-1; CHEBI:18377
- HMOX1_cell: symbol sa352; levels 0-1; Ensembl ENSG00000100292; hgnc 5013; hgnc HMOX1; refseq NM_002133; GeneID 3162; UniProt P09601 HMOX1; EC 1.14.14.18
- ACS_simple_molecule: symbol sa38; levels 0-1; CHEBI:29044
- Fe2+_ion: symbol sa357; levels 0-1; CHEBI:29033
- apo-IDO1: symbol sa5; levels 0-1; UniProt P14902 IDO1; hgnc IDO1; GeneID 3620; EC 1.13.11.52
- NAAD_simple_molecule_nucleus: symbol sa290; levels 0-1; CHEBI:18304
- I3LACT: symbol sa14; levels 0-1; fixed; CHEBI:55528
- SLC5A8: symbol sa269; levels 0-1; fixed; UniProt Q8N695 SLC5A8; Ensembl ENSG00000256870; hgnc 19119; hgnc SLC5A8; refseq NM_145913; GeneID 160728
- H+_ion_peroxisome: symbol sa287; levels 0-1; CHEBI:15378
- APOA1BP: symbol sa329; levels 0-1; fixed; GeneID 65220; EC 2.7.1.23; UniProt O95544 NADK; hgnc NADK
- H2O_simple_molecule_peroxisome: symbol sa284; levels 0-1; fixed; CHEBI:15377
- 2AMA_simple_molecule: symbol sa47; levels 0-1; CHEBI:15745
- NMRK1: symbol sa236; levels 0-1; fixed; Ensembl ENSG00000106733; EC 2.7.1.173; UniProt Q9NWW6 NMRK1; GeneID 54981; refseq NM_017881; EC 2.7.1.22; hgnc 26057; hgnc NMRK1
- NAAD_simple_molecule_mitochondrial_space_matrix: symbol sa97; levels 0-1; CHEBI:18304
- IFN-G: symbol sa62; levels 0-1; fixed; UniProt Q14609
- KYNU: symbol sa34; levels 0-1; fixed; UniProt Q16719 KYNU; hgnc 6469; Ensembl ENSG00000115919; GeneID 8942; refseq NM_001032998; hgnc KYNU; EC 3.7.1.3
- HMOX1_cell: symbol sa351; levels 0-1; Ensembl ENSG00000100292; hgnc 5013; hgnc HMOX1; refseq NM_002133; GeneID 3162; UniProt P09601 HMOX1; EC 1.14.14.18
- NAMN_simple_molecule_cell: symbol sa199; levels 0-1; CHEBI:15763
- NCA_simple_molecule: symbol sa189; levels 0-1; CHEBI:32544
- AdoHcy_simple_molecule: symbol sa231; levels 0-1; CHEBI:16680
- NNMT: symbol sa214; levels 0-1; fixed; Ensembl ENSG00000166741; EC 2.1.1.1; hgnc 7861; refseq NM_006169; GeneID 4837; hgnc NNMT; UniProt P40261 NNMT
- AMP_simple_molecule_peroxisome: symbol sa288; levels 0-1; fixed; CHEBI:16027
- Orf3a: symbol sa350; levels 0-1; fixed; UniProt P0DTC3; GeneID 43740569
- NADH_simple_molecule_peroxisome: symbol sa286; levels 0-1; fixed; CHEBI:57945
- NMRK2: symbol sa237; levels 0-1; fixed; hgnc 17871; EC 2.7.1.173; refseq NM_014446; Ensembl ENSG00000077009; EC 2.7.1.22; GeneID 27231; UniProt Q9NPI5 NMRK2; refseq NM_170678
- 3HAA_simple_molecule: symbol sa31; levels 0-1; CHEBI:15793
- NADH_simple_molecule_cell: symbol sa44; levels 0-1; CHEBI:57945
- 2AM_simple_molecule: symbol sa49; levels 0-1; CHEBI:16886
- Regulatory_space_T-cell_space_generation_phenotype: symbol sa35; levels 0-1; GO:0045066
- H+_ion_mitochondrial_space_matrix: symbol sa98; levels 0-1; CHEBI:15378
- iNOS_rna: symbol sa59; levels 0-1; GeneID 4348; GeneID 4843
- I3PROPA: symbol sa13; levels 0-1; fixed; CHEBI:43580
- H+_ion_human_space_host: symbol sa252; levels 0-1; CHEBI:15378
- PGH2_simple_molecule: symbol sa317; levels 0-1; CHEBI:15554
- NAMN_simple_molecule_mitochondrial_space_matrix: symbol sa95; levels 0-1; fixed; CHEBI:15763
- KMO: symbol sa377; levels 0-1; fixed; hgnc KMO; UniProt O15229 KMO; GeneID 8564; EC 1.14.13.9; hgnc 6381; Ensembl ENSG00000117009; refseq NM_003679
- Heme_simple_molecule: symbol sa355; levels 0-1; fixed; CHEBI:30413
- 3HKYN_simple_molecule: symbol sa32; levels 0-1; CHEBI:17380
- NAM_simple_molecule_human_space_host: symbol sa253; levels 0-1; CHEBI:17154
- NAD+_simple_molecule_human_space_host: symbol sa256; levels 0-1; CHEBI:57540
- Pi_ion: symbol sa262; levels 0-1; CHEBI:18367
- KYNA_simple_molecule: symbol sa28; levels 0-1; CHEBI:18344
- HMOX1_rna: symbol sa341; levels 0-1; Ensembl ENSG00000100292; hgnc 5013; hgnc HMOX1; refseq NM_002133; GeneID 3162; UniProt P09601 HMOX1
- monocarboxylates_space_transported_space_by_space_SLC5A8_simple_molecule_human_space_host: symbol sa338; levels 0-1; fixed
- L-Gln_simple_molecule: symbol sa197; levels 0-1; fixed; CHEBI:58359
- NAR_simple_molecule: symbol sa224; levels 0-1; fixed; CHEBI:58527
- T-cell_space_apoptosis_phenotype: symbol sa375; levels 0-1; GO:0070231
- R-NADPHX_simple_molecule: symbol sa102; levels 0-1; fixed; CHEBI:64085
- NAM_simple_molecule_cell: symbol sa221; levels 0-1; CHEBI:17154
- L-Ala_simple_molecule: symbol sa29; levels 0-1; CHEBI:57972
- NAMPT: symbol sa206; levels 0-1; fixed; hgnc NAMPT; EC 2.4.2.12; hgnc 30092; UniProt P43490 NAMPT; GeneID 10135; refseq NM_182790; Ensembl ENSG00000105835
- NAAD_simple_molecule_cell: symbol sa200; levels 0-1; CHEBI:18304
- iNOS: symbol sa60; levels 0-1; hgnc NOS2; UniProt P35228 NOS2; GeneID 4843; EC 1.14.13.39
- H2O_simple_molecule_endoplasmic_space_reticulum: symbol sa318; levels 0-1; CHEBI:15377
- e-_ion: symbol sa320; levels 0-1; fixed; CHEBI:10545
- SLC22A13: symbol sa268; levels 0-1; fixed; hgnc SLC22A13; refseq NM_004256; Ensembl ENSG00000172940; UniProt Q9Y226 SLC22A13; hgnc 8494; GeneID 9390
- NO_simple_molecule: symbol sa64; levels 0-1; CHEBI:16480
- HAAO: symbol sa30; levels 0-1; fixed; UniProt P46952 HAAO; GeneID 23498; hgnc 4796; Ensembl ENSG00000162882; refseq NM_012205; hgnc HAAO; EC 1.13.11.6
- monocarboxylates_space_transported_space_by_space_SLC5A8_simple_molecule_cell: symbol sa334; levels 0-1
- AMP_simple_molecule_cell: symbol sa216; levels 0-1; CHEBI:16027
- PARPs: symbol sa209; levels 0-1; fixed; UniProt Q53GL7 PARP10; GeneID 54956; EC 2.4.2.-; UniProt Q8N5Y8 PARP16; GeneID 84875; GeneID 83666; hgnc PARP9; hgnc PARP10
- ATP_simple_molecule_mitochondrial_space_matrix: symbol sa94; levels 0-1; fixed; CHEBI:30616
- NADSYN1_space_hexamer: symbol sa208; levels 0-1; fixed; GeneID 55191; hgnc NADSYN1; EC 6.3.5.1; UniProt Q6IA69 NADSYN1; hgnc 29832; Ensembl ENSG00000172890; refseq NM_018161
- L-Tryptophan_simple_molecule_cell: symbol sa1; levels 0-1; CHEBI:57912
- L-Arginine_simple_molecule: symbol sa378; levels 0-1; fixed; CHEBI:16467
- NMNH_simple_molecule: symbol sa285; levels 0-1; CHEBI:74452
- PYR_simple_molecule: symbol sa20; levels 0-1; fixed; CHEBI:15361
- MNA_simple_molecule: symbol sa220; levels 0-1; CHEBI:16797
- NAD+_simple_molecule_mitochondrial_space_matrix: symbol sa108; levels 0-1; fixed; CHEBI:57540
- L-Glu_simple_molecule: symbol sa212; levels 0-1; CHEBI:29985
- PTGS2: symbol sa315; levels 0-1; fixed; Ensembl ENSG00000073756; hgnc 9605; hgnc PTGS2; UniProt P35354 PTGS2; refseq NM_000963; GeneID 5743; EC 1.14.99.1
- NMN_simple_molecule_human_space_host: symbol sa260; levels 0-1; CHEBI:14649
- PPi(3-)_simple_molecule_nucleus: symbol sa292; levels 0-1; CHEBI:33019
- L-Phe_simple_molecule: symbol sa16; levels 0-1; fixed; CHEBI:58095
- PGI2_simple_molecule: symbol sa316; levels 0-1; CHEBI:15552
- Na+_ion_cell: symbol sa337; levels 0-1; CHEBI:29101
- Na+_ion_human_space_host: symbol sa336; levels 0-1; fixed; CHEBI:29101
- NADPH_simple_molecule_mitochondrial_space_matrix: symbol sa100; levels 0-1; CHEBI:16474
- SLC36A4: symbol sa8; levels 0-1; fixed; hgnc SLC36A4; refseq NM_001286139; UniProt Q6YBV0 SLC36A4; Ensembl ENSG00000180773; GeneID 120103; hgnc 19660
- Citrulline_simple_molecule: symbol sa382; levels 0-1; CHEBI:16349
- Mg2+_ion: symbol sa191; levels 0-1; fixed; CHEBI:18420
- S-NADPHX_simple_molecule: symbol sa101; levels 0-1; CHEBI:64084
- H2O2_simple_molecule: symbol sa254; levels 0-1; CHEBI:16240
- ACMSD: symbol sa37; levels 0-1; fixed; refseq NM_001307983; hgnc ACMSD; GeneID 130013; hgnc 19288; Ensembl ENSG00000153086; UniProt Q8TDX5 ACMSD; EC 4.1.1.45
- NUDT12: symbol sa289; levels 0-1; fixed; refseq NM_031438; GeneID 83594; UniProt Q9BQG2 NUDT12; EC 3.6.1.-; Ensembl ENSG00000112874; EC 3.6.1.22; hgnc 18826; hgnc NUDT12
- NMN_simple_molecule_cell: symbol sa223; levels 0-1; CHEBI:14649
- NAPRT1: symbol sa188; levels 0-1; fixed; EC 6.3.4.21; UniProt Q6XQN6 NAPRT; GeneID 93100; hgnc NAPRT
- AFMID: symbol sa18; levels 0-1; fixed; hgnc 20910; refseq NM_001145526; EC 3.5.1.9; UniProt Q63HM1 AFMID; hgnc AFMID; GeneID 125061; Ensembl ENSG00000183077
- NRNAM_simple_molecule: symbol sa263; levels 0-1; CHEBI:15927
- ATP_simple_molecule_nucleus: symbol sa293; levels 0-1; fixed; CHEBI:30616
- CCBL2: symbol sa19; levels 0-1; fixed; UniProt Q6YP21 KYAT3; GeneID 56267; EC 4.4.1.13; hgnc KYAT3; EC 2.6.1.7; EC 2.6.1.63
- ADP-ribose_simple_molecule: symbol sa258; levels 0-1; CHEBI:57967
- QPRT: symbol sa207; levels 0-1; fixed; hgnc 9755; hgnc QPRT; GeneID 23475; Ensembl ENSG00000103485; EC 2.4.2.19; UniProt Q15274 QPRT; refseq NM_014298

Logical rules
- Nf-KB_space_Complex_complex: level 1 if sa362 = 0; otherwise 0
   inputs: CO_simple_molecule (inhibits)
   PMID 15249210
- IDO1_complex: level 1 if sa355 = 1 and sa5 = 1; otherwise 0
   inputs: Heme_simple_molecule (activates), apo-IDO1 (activates)
   PMID 32292563, PMID 29531094, PMID 28523098
- AHR/L-KYN_complex: level 1 if sa17 = 1 and sa26 = 1; otherwise 0
   inputs: L-Kynurenine_simple_molecule (activates), AHR (activates)
   PMID 28673995, PMID 23123095, PMID 29531094, PMID 21041655
- ADP_simple_molecule_cell: level 1 if sa45 = 1 and sa239 = 1 and csa17 = 1 or sa238 = 1 and sa239 = 1 and sa237 = 1 or sa238 = 1 and sa239 = 1 and sa236 = 1 or sa224 = 1 and sa239 = 1 and sa237 = 1 or sa224 = 1 and sa239 = 1 and sa236 = 1; otherwise 0
   inputs: NAD+_simple_molecule_cell (activates), ATP_simple_molecule_cell (activates), NADK:Zn2+space_tetramer_complex (activates), NR_simple_molecule (activates), NMRK2 (activates), NMRK1 (activates), NAR_simple_molecule (activates)
   Reactome ID: R-HSA-197198.2 Reactome ID: R-HSA-8869627.3 Reactome ID: R-HSA-8869633.3 Reactome ID: R-HSA-8869607.3 Reactome ID: R-HSA-8869606.3
- CO2_simple_molecule: level 1 if sa41 = 1 and sa187 = 1 and sa219 = 1 and sa207 = 1 or sa38 = 1 and sa37 = 1; otherwise 0
   inputs: QUIN_simple_molecule (activates), PRPP_simple_molecule (activates), H+_ion_cell (activates), QPRT (activates), ACS_simple_molecule (activates), ACMSD (activates)
   Reactome ID: R-HSA-197268.3 Reactome ID:R-HSA-71223.2
- Biliverdin_simple_molecule: level 1 if sa355 = 1 and sa39 = 1 and sa24 = 1 and sa352 = 1; otherwise 0
   inputs: Heme_simple_molecule (activates), O2_simple_molecule (activates), NADPH_simple_molecule_cell (activates), HMOX1_cell (sa352) (activates)
   Reactome ID:R-HSA-189398.2
- H2O_simple_molecule_cell: level 1 if sa355 = 1 and sa39 = 1 and sa24 = 1 and sa352 = 1 or sa41 = 1 and sa187 = 1 and sa219 = 1 and sa207 = 1 or sa12 = 1 or sa38 = 1 or sa17 = 1 and sa24 = 1 and sa39 = 1 and sa219 = 1 and sa377 = 1; otherwise 0
   inputs: Heme_simple_molecule (activates), O2_simple_molecule (activates), NADPH_simple_molecule_cell (activates), HMOX1_cell (sa352) (activates), QUIN_simple_molecule (activates), PRPP_simple_molecule (activates), H+_ion_cell (activates), QPRT (activates), AP-DOBu_simple_molecule (activates), ACS_simple_molecule (activates), L-Kynurenine_simple_molecule (activates), KMO (activates)
   Reactome ID:R-HSA-189398.2 Reactome ID: R-HSA-197268.3 Reactome ID:R-HSA-893609.1 Reactome ID:R-HSA-197187.2 Reactome ID:R-HSA-71200.2
- Dendritic_space_cell_space_maturation_phenotype: level 1 if sa32 = 1 and sa31 = 1; otherwise 0
   inputs: 3HKYN_simple_molecule (activates), 3HAA_simple_molecule (activates)
   PMID 17948274
- Th1_space_cell_space_cytokine_space_production_phenotype: level 1 if sa31 = 0; otherwise 0
   inputs: 3HAA_simple_molecule (inhibits)
   PMID 23123095
- PPi_space_(3-)_simple_molecule: level 1 if sa95 = 1 and sa94 = 1 and csa3 = 1; otherwise 0
   inputs: NAMN_simple_molecule_mitochondrial_space_matrix (activates), ATP_simple_molecule_mitochondrial_space_matrix (activates), NMNAT3:Mg2+_complex (activates)
   Reactome ID:R-HSA-200474.4
- PPi(3-)_simple_molecule_cell: level 1 if sa223 = 1 and sa239 = 1 and csa16 = 1 or sa199 = 1 and csa16 = 1; otherwise 0
   inputs: NMN_simple_molecule_cell (activates), ATP_simple_molecule_cell (activates), NMNAT2:Mg2+_complex (activates), NAMN_simple_molecule_cell (activates)
   Reactome ID: R-HSA-8939959.2 Reactome ID: R-HSA-197235.5
- HCOOH_simple_molecule: level 1 if sa11 = 1 and sa353 = 1 and sa18 = 1; otherwise 0
   inputs: NFK_simple_molecule (activates), H2O_simple_molecule_cell (activates), AFMID (activates)
   PMID 29531094
   Reactome ID:R-HSA-71189.2
- H+_ion_cell: level 1 if sa224 = 1 and sa239 = 1 and sa237 = 1 or sa224 = 1 and sa239 = 1 and sa236 = 1 or sa47 = 1 and sa45 = 1 and sa353 = 1 or sa378 = 1 and sa24 = 1 and sa39 = 1 and sa60 = 1 or sa238 = 1 and sa239 = 1 and sa237 = 1 or sa238 = 1 and sa239 = 1 and sa236 = 1; otherwise 0
   inputs: NAR_simple_molecule (activates), ATP_simple_molecule_cell (activates), NMRK2 (activates), NMRK1 (activates), 2AMA_simple_molecule (activates), NAD+_simple_molecule_cell (activates), H2O_simple_molecule_cell (activates), L-Arginine_simple_molecule (activates), NADPH_simple_molecule_cell (activates), O2_simple_molecule (activates), iNOS (activates), NR_simple_molecule (activates)
   PMID 15249210, PMID 11463332
   Reactome ID: R-HSA-8869607.3 Reactome ID: R-HSA-8869606.3 Reactome ID:R-HSA-71239.2 Reactome ID: R-HSA-8869627.3 Reactome ID: R-HSA-8869633.3